Compound: Perseitol
KEGG compound C08255
Also called: D-glycero-D-galacto-Heptitol

Properties:
- Formula: C7H16O7
- Exact mass: 212.0896
- Mol weight: 212.20

Cross-references:
- CAS: 527-06-0
- PubChem: 10454
- KNApSAcK: C00001167 C00032905
- NIKKAJI: J13.883E
